MNXR199073: (E)-alk-1-en-1-SO-peroxol isomerase [(Z)-alkanethial S-oxide-forming]

Reaction: (E)-Alk-1-en-1-SO-peroxol = (Z)-Alkanethial oxide
Not balanced or not checked.
Compounds:
- (E)-Alk-1-en-1-SO-peroxol (MNXM1562499; keggC:C22413), C2H3OS*, charge 0, SMILES [*]/C=C/SO
- (Z)-Alkanethial oxide (MNXM1562500; keggC:C22415), C2H3OS*, charge 0, SMILES [*]C/C=[S+]\[O-]
EC numbers: 5.3.99.12 (lachrymatory-factor synthase)

The same reaction in each source database:
- KEGG R12914 ((E)-alk-1-en-1-SO-peroxol isomerase [(Z)-alkanethial S-oxide-forming]): (E)-Alk-1-en-1-SO-peroxol <=> (Z)-Alkanethial oxide
